Pathway figure: The proposed cellular signaling pathways regulating DSM excitability and contractility
Paper: BK channel regulation by phosphodiesterase type 1: a novel signaling pathway controlling human detrusor smooth muscle function. Wenkuan Xin, et al. Am J Physiol Renal Physiol. 2016 May 15;310(10):F994-F999. PMC5002058, Fig. 6

Caption: Schematic representation of the proposed cellular signaling pathways regulating DSM excitability and contractility. The activation of mAChR3 increases the IP3R activity, depletes the SR Ca2+, reduces RyR activity in the SR, and consequently attenuates TBKCs. The activation of mAChR2 inhibits adenylyl cyclases and reduces cellular cAMP levels. The increase in the cytosolic Ca2+ activates PDE1 and further reduces the cellular cAMP and Ca2+ in the SR, which exerts a positive feedback on mAChR-mediated signaling pathways. AC, adenylyl cyclase; BK, the large-conductance voltage- and Ca2+-activated K+ channel; CaV, L-type voltage-gated Ca2+ channel; IP3R, inositol trisphosphate receptor; mAChR2 and mAChR3, type 2 and type 3 muscarinic acetylcholine receptor, respectively; RyR, ryanodine receptor; SR, sarcoplasmic reticulum.
